Reaction: oleate:oxygen (10S)-oxidoreductase
KEGG reaction R10576

[Equation]
(9Z)-Octadecenoic acid + Oxygen <=> (8E,10S)-10-Hydroperoxyoctadeca-8-enoate

[Compounds]
Oxygen (C00007, O2)
(9Z)-Octadecenoic acid (C00712, C18H34O2)
(8E,10S)-10-Hydroperoxyoctadeca-8-enoate (C20702, C18H34O4)

[Substrate-product pairs]
(9Z)-Octadecenoic acid / (8E,10S)-10-Hydroperoxyoctadeca-8-enoate (RC02662)

[Enzymes]
oleate 10S-lipoxygenase (EC 1.13.11.77)

[Cross-references]
RHEA: 37910
